TESK1
Organism: Homo sapiens
Identifier: Q15569
Protein name: Dual specificity testis-specific protein kinase 1

Regulation collected from pathway and interaction resources:
- CFL1 (Cofilin-1) activates TESK1 [Adhesome, HINT, HPRD; PMID 11294912, 11340065, 11418599, 9655398]
- SPRY4 (Protein sprouty homolog 4) inhibits TESK1 [HPRD, Lit-BM-17, SIGNOR, SPIKE; PMID 12027893, 17974561, 15584898, 17145710]
- TESK1 (Dual specificity testis-specific protein kinase 1) activates TESK1 [HINT, HPRD, HPRD-phos, Kinexus, PhosphoSite, SIGNOR, iPTMnet; PMID 10207045, 12027893, 11555644]
- PARVA (Alpha-parvin) inhibits TESK1 [Adhesome, Wang; PMID 15817463]
- RAC1 (Ras-related C3 botulinum toxin substrate 1) activates TESK1 [Adhesome, Wang; PMID 15169836]
- AR (Androgen receptor) regulates transcription of TESK1 [DoRothEA-reviews, DoRothEA confidence A; PMID 17721441]
- Phosphorylation at Ser220 by TESK1 [HPRD, KEA, SIGNOR, phosphoELM; PMID 10207045]
- Phosphorylation at Ser440 by TESK1 [KEA; PMID 11555644]

Intercellular roles and location: intracellular, receptor